USP8: innate immunity interactions
Curated in InnateDB. Organism: Homo sapiens.

USP8 interacts with Grap2 (physical association). pull down, PMID 12176364; pull down, T cell, T-lymphocyte cell line, PMID 19523899